Drug: Napabucasin (JAN/USAN/INN)
KEGG drug D10717

Properties
- Formula: C14H8O4
- Exact mass: 240.0423
- Mol weight: 240.21

Efficacy
- Antineoplastic, Signal transducer and activator of transcription 3 (STAT3) inhibitor

Targets
- STAT3

Pathways of the targets
- JAK-STAT signaling pathway (hsa04630)
- Pathways in cancer (hsa05200)

Classification
- Target-based classification of drugs > Not elsewhere classified > Genetic information processing > Transcription factor > STAT3

Cross-references
- CAS: 83280-65-3
- PubChem: 254741678
